A KEGG ortholog group

Reactions catalysed:
Acetyl-CoA + dTDP-4-amino-4,6-dideoxy-D-glucose <=> CoA + dTDP-4-acetamido-4,6-dideoxy-D-glucose (R10174)

Pathways:
O-Antigen nucleotide sugar biosynthesis (map00541)
Metabolic pathways (map01100)
Biosynthesis of nucleotide sugars (map01250)

Modules:
dTDP-Qui4NAc biosynthesis, Glc-1P => dTDP-Qui4NAc (M01026)

Functional classification:
Enzymes > 2. Transferases > 2.3  Acyltransferases > 2.3.1  Transferring groups other than aminoacyl groups > 2.3.1.209  this ortholog

This ortholog is dTDP-4-amino-4,6-dideoxy-D-glucose acyltransferase.
KEGG ortholog K21379
Symbol: vioB
EC: 2.3.1.209

Cross-references:
COG: COG0110

References:
Wang Y et al. Biochemical characterization of dTDP-D-Qui4N and dTDP-D-Qui4NAc biosynthetic pathways in Shigella dysenteriae type 7 and Escherichia coli O7. J Bacteriol 189:8626-35 (2007) doi:10.1128/JB.00777-07
